HSPB1: pathway-derived functional interactions
Reactome functional interaction network. Organism: Homo sapiens.

HSPB1 inhibits (-) [inhibition, same complex, shared input] CYCS.
HSPB1 inhibits (-) [inhibition] CD95, FASLG.
HSPB1 is acted on by [activation, catalysis] MAPKAPK2, MAPKAPK5.
HSPB1 is acted on by [activation] MAPK11, MAPK14, MAPKAPK3.
HSPB1 is acted on by [expression control] EP300, ESR1, SP1, ZBTB33.
HSPB1 is functionally linked, without direction, to [same complex, same reaction] HSPA1B.
HSPB1 is functionally linked, without direction, to [same complex, shared input] EIF4G1, HNRNPD, HSPA8, PABPC1.
HSPB1 is functionally linked, without direction, to [same reaction] BCL2.
HSPB1 is functionally linked, without direction, to [shared input] RPS27A, UBA52, UBB, UBC.